Kinetic measurements of one enzymatic reaction
Physarum polycephalum: non-specific serine/threonine protein kinase (EC 2.7.11.1), P80197. Source: Actin kinase: a protein kinase that phosphorylates actin of fragmin-actin complex (PMID 1587799).
  forward direction; rate law Michaelis-Menten; pH 7.2, 25 °C; concentration(Fragmin-actin complex) 2.33e-06 M, concentration(ATP) 1.25e-06 to 2.6e-05 M, concentration(unknown compound) 0.00285 mg/ml, Vmax 0.001383 mol s^-1 g^-1, Km(ATP) 2.5e-05 M
  forward direction; rate law Michaelis-Menten; pH 7.2, 25 °C; concentration(ATP) 1.25e-06 M, Km(Phospho-fragmin-actin complex) 1.9e-07 M, Vmax 8.833e-05 mol s^-1 g^-1, concentration(unknown compound) 0.00285 mg/ml, concentration(Phospho-fragmin-actin complex) 2.3e-07 to 2.33e-06 M

Reaction: ATP + Fragmin-actin complex <-> ADP + Phospho-fragmin-actin complex (SABIO-RK)